Organism: Homo sapiens
EC: 3.6.4.13
Specific function: Probable RNA-dependent helicase.

Associated metabolites
Adenosine triphosphate; Water; ADP; Phosphate

Gene Ontology
Cellular component: nucleolus
Molecular function: ATP binding; RNA binding; ATP-dependent RNA helicase activity

Protein: ATP-dependent RNA helicase DDX18 (gene DDX18, UniProt Q9NVP1, HMDBP11662, locus 2q14.1); also called DEAD box protein 18, Myc-regulated DEAD box protein, MrDb